Organism: Caenorhabditis elegans

Member: N-acylethanolamine-hydrolyzing acid amidase, gene Y55D5A.3, UniProt Q9GUI1, EC 3.5.1.60
  N-hexadecanoylethanolamine + H2O = ethanolamine + hexadecanoate [RHEA:45064]
  an N-(long-chain fatty acyl)ethanolamine + H2O = a long-chain fatty acid + ethanolamine [RHEA:17505]
  Location: Lysosome. Membrane; Peripheral membrane protein
  Function: Degrades bioactive fatty acid amides, such as N-palmitoylethanolamine, to ethanolamine and free fatty acids.
  Evidence for the pathway: by similarity
Member: Probable phytanoyl-CoA dioxygenase, gene ZK550.6, UniProt O62515, EC 1.14.11.18
  phytanoyl-CoA + 2-oxoglutarate + O2 = 2-hydroxyphytanoyl-CoA + succinate + CO2 [RHEA:16065]
  Cofactors: Fe cation, L-ascorbate
  Function: Converts phytanoyl-CoA to 2-hydroxyphytanoyl-CoA.
Member: Delta(9)-fatty-acid desaturase fat-6, gene fat-6, UniProt G5EGN2, EC 1.14.19.-, 1.14.19.1
  octadecanoyl-CoA + 2 Fe(II)-[cytochrome b5] + O2 + 2 H(+) => (9Z)-octadecenoyl-CoA + 2 Fe(III)-[cytochrome b5] + 2 H2O [RHEA:19721] PMID:10872837, PMID:16839188, PMID:29237573
  hexadecanoyl-CoA + 2 Fe(II)-[cytochrome b5] + O2 + 2 H(+) => (9Z)-hexadecenoyl-CoA + 2 Fe(III)-[cytochrome b5] + 2 H2O [RHEA:36931] PMID:10872837, PMID:16839188
  heptadecanoyl-CoA + 2 Fe(II)-[cytochrome b5] + O2 + 2 H(+) => (9Z)-heptadecenoyl-CoA + 2 Fe(III)-[cytochrome b5] + 2 H2O [RHEA:36951] PMID:10872837
  (11E)-octadecenoyl-CoA + 2 Fe(II)-[cytochrome b5] + O2 + 2 H(+) => (9Z,11E)-octadecadienoyl-CoA + 2 Fe(III)-[cytochrome b5] + 2 H2O [RHEA:36935] PMID:10872837
  Location: Membrane; Multi-pass membrane protein
  Function: Delta(9)-fatty acid desaturase that acts preferentially on stearoyl-CoA (octadecanoyl-CoA) producing the monounsaturated oleoyl-CoA ((9Z)-octadecenoyl-CoA), one of the most abundant monounsaturated fatty acid in Caenorhabditis elegans phospholipids and triacylglycerols. Also acts on palmitoyl-CoA (hexadecanoyl-CoA), heptadecanoyl-CoA and (11E)-octadecenoyl-CoA (trans-vaccenoyl-CoA), the monounsaturated fatty acids (MUFAs) produced are further used as substrates to synthesize polyunsaturated fatty acids (PUFAs) by several other desaturases and elongases (PubMed:10872837, PubMed:16839188, PubMed:29237573). Unlike plants, Caenorhabditis elegans desaturases seem to use fatty acyl-CoAs as substrates (By similarity).
  Evidence for the pathway: curator inference (PMID:16839188, PMID:29237573)
Member: Delta(9)-fatty-acid desaturase fat-7, gene fat-7, UniProt G5EGH6, EC 1.14.19.-, 1.14.19.1
  octadecanoyl-CoA + 2 Fe(II)-[cytochrome b5] + O2 + 2 H(+) => (9Z)-octadecenoyl-CoA + 2 Fe(III)-[cytochrome b5] + 2 H2O [RHEA:19721] PMID:10872837, PMID:16839188, PMID:29237573
  hexadecanoyl-CoA + 2 Fe(II)-[cytochrome b5] + O2 + 2 H(+) => (9Z)-hexadecenoyl-CoA + 2 Fe(III)-[cytochrome b5] + 2 H2O [RHEA:36931] PMID:10872837, PMID:16839188
  heptadecanoyl-CoA + 2 Fe(II)-[cytochrome b5] + O2 + 2 H(+) => (9Z)-heptadecenoyl-CoA + 2 Fe(III)-[cytochrome b5] + 2 H2O [RHEA:36951] PMID:10872837
  (11E)-octadecenoyl-CoA + 2 Fe(II)-[cytochrome b5] + O2 + 2 H(+) => (9Z,11E)-octadecadienoyl-CoA + 2 Fe(III)-[cytochrome b5] + 2 H2O [RHEA:36935] PMID:10872837
  Location: Membrane; Multi-pass membrane protein
  Evidence for the pathway: curator inference (PMID:16839188, PMID:29237573)

Pathway: fatty acid metabolism (lipid metabolism) in Caenorhabditis elegans.
